Metabolic alterations in prostate cancer as a consequence of reduced zinc levels
Simultaneous Detection of Zinc and Its Pathway Metabolites Using MALDI MS Imaging of Prostate Tissue. Maria K. Andersen, et al. Anal Chem. 2020 Feb 18;92(4):3171-3179. PMC7584334, F1

Metabolic alterations in prostate cancer as a consequence of reduced zinc levels. (a) In healthy prostate epithelial cells, a high intake of zinc inhibits the conversion of citrate to isocitrate, causing accumulation of citrate. Increased aspartate intake functions as a carbon source for citrate production. (b) In malignant prostate epithelial cells, reduced levels of zinc lead to citrate being utilized further into the TCA cycle. Abbreviation: NAA = N-acetylaspartate.
